Organism: Mannheimia succiniciproducens (strain KCTC 0769BP / MBEL55E)

Sub-pathway: L-serine from 3-phospho-D-glycerate
Step 2 of 3: Phosphoserine aminotransferase, gene serC (MS1573), UniProt Q65S80, EC 2.6.1.52
  O-phospho-L-serine + 2-oxoglutarate = 3-phosphooxypyruvate + L-glutamate [RHEA:14329]
  4-(phosphooxy)-L-threonine + 2-oxoglutarate = (R)-3-hydroxy-2-oxo-4-phosphooxybutanoate + L-glutamate [RHEA:16573]
  Cofactors: pyridoxal 5'-phosphate
  Location: Cytoplasm
  Evidence for the pathway: by sequence model

Pathway: L-serine biosynthesis (amino-acid biosynthesis) in Mannheimia succiniciproducens (strain KCTC 0769BP / MBEL55E).
